SVL5, glycerophosphodiester phosphodiesterase like 7 (Arabidopsis thaliana)
============================================================

Lipid-related gene in the LIPID MAPS Proteome Database (LMP010423). Gene ID 835929. UniProt Q9LVN0.

Synonyms: MCK7.4; MCK7_4; SHV3-like 5; SVL5
Alternate names: glycerophosphodiester phosphodiesterase like 7
EC Number: 3.1.4.46
Catalytic Activity: A glycerophosphodiester + H(2)O = an alcohol + sn-glycerol 3-phosphate. {ECO:0000250 UniProtKB:Q7Y208}.
Similarity: Belongs to the glycerophosphoryl diester phosphodiesterase family. {ECO:0000305}.
Similarity: Contains 2 GP-PDE domains. {ECO:0000255}.
Tissue Specificity: Expressed in flowers and siliques. {ECO:0000269 PubMed:21323773}.
GO function: glycerophosphodiester phosphodiesterase activity (IEA)
GO process: glycerol metabolic process (IEA); lipid metabolic process (IEA)
GO component: anchored component of membrane (TAS); apoplast (IDA)
Domains: Glycerophosphoryl diester phosphodiesterase; PLC-like phosphodiesterase, TIM beta/alpha-barrel domain